Organism: Homo sapiens

Complexes listed under this subunit:
1. RSPO2, [this subunit] [PDB; PDB:8xum]
2. NDP x2, [this subunit] x2 [PDB; PDB:8wvy, PDB:8wvx]

Subunit: LGR4